Organism: Homo sapiens
Modification: polyubiquitination

Substrates and sites (the sources may list a subunit or partner of the modifying enzyme):
- CTNNB1: Lys666 [SIGNOR; PMID 20181957]; Lys671 [SIGNOR; PMID 20181957]

Enzyme: APC
Protein name: Adenomatous polyposis coli protein